Caption: Microbes interfere with chloroplast functions. (a) Activated nucleotide-binding leucine-rich repeat domain-containing receptors (NLRs) activate MPK3 and MPK6 through unknown mechanisms, regulating the immune responses by increasing the expression of immune-related genes. (b) Once pathogen-associated molecular pattern (PAMP)-triggered immune signals are transported to the chloroplast, Ca2+ flows out from the thylakoid lumen to the stroma through the calcium-sensing (CAS) receptor, transmitting the signals to the nucleus via the retrograde signaling pathway, eliciting immune response. SsITL interacts with CAS to inhibit salicylic acid (SA) accumulation and promotes infection. (c) Phosphorylated LHCB5 exists as a dimer or trimer instead of a monomer, which weakens the interaction with PsbS and then weakens non-photochemical quenching (NPQ), promoting the production of reactive oxygen species (ROS). S. sclerotiorum secretes oxalate during infection to acidify the host tissue and accelerates the synthesis of zeaxanthin from violaxanthin, which reduced the production of ROS and ABA. (d) The CP protein of the virus interacts with PsbS as dimers in the cytoplasm to sequestrate PsbS from functioning. (e) Proteins enter the chloroplast by interacting with the translocator located in the inner membrane (TIC)/outer membrane (TOC) on the chloroplast membrane via chloroplast transit peptide (cTP). Moreover, the cTP of cpHsp70 protein is age selective and the Bamboo mosaic virus (BaMV) virus interacts with it to preferentially enter the mature chloroplasts for more energy. (f) Pst_12806 interacts with TaISP protein in chloroplasts to reduce ROS production and thus inhibit host cells death. (g) During the infection of P. infestans, CHUP1 anchors chloroplasts to the host–pathogen interface and restricts the entry of pathogen. Meanwhile, P. infestans secretes effector AVR3a to inhibit the formation of chloroplast stromules to reduce the contact area. (h) The production of ROS in chloroplast increases under light conditions.
Paper: Chloroplast: The Emerging Battlefield in Plant–Microbe Interactions. Feng Yang, et al. Front Plant Sci. 2021;12:637853. PMC7966814, F1
Pathway figure: Microbes interfere with chloroplast functions
